Curated chemical-gene interactions, Comparative Toxicogenomics Database
Organism: Rattus norvegicus

The compound results in increased expression of mRNA:
- Acp5, Runx2, Tnfrsf11a, Tnfsf11 (PMID 29649498)

The compound results in increased expression of protein:
- Acp5, Tnfsf11 (PMID 29649498)

The compound results in increased activity of protein:
- Adora2a, Adora2b (PMID 29649498)

Interactions in context:
- Alendronate inhibits the reaction [the compound results in increased expression of ACP5 mRNA] (PMID 29649498)
- Alendronate promotes the reaction [the compound results in increased expression of RUNX2 mRNA] (PMID 29649498)
- the compound inhibits the reaction [SLC6A3 protein affects the uptake of Dopamine] (PMID 19197004)
- Alendronate inhibits the reaction [the compound results in increased expression of TNFSF11 mRNA] (PMID 29649498)
- KT 5720 inhibits the reaction [the compound results in increased expression of TNFSF11 mRNA] (PMID 29649498)
- N-(4-cyanophenyl)-2-(4-(2,3,6,7-tetrahydro-2,6-dioxo-1,3-dipropyl-1H-purin-8-yl)-phenoxy)acetamide inhibits the reaction [the compound results in increased expression of TNFSF11 mRNA] (PMID 29649498)
- N-(4-cyanophenyl)-2-(4-(2,3,6,7-tetrahydro-2,6-dioxo-1,3-dipropyl-1H-purin-8-yl)-phenoxy)acetamide inhibits the reaction [the compound results in increased expression of TNFSF11 protein] (PMID 29649498)
- ZM 241385 inhibits the reaction [the compound results in increased expression of TNFSF11 mRNA] (PMID 29649498)
- ZM 241385 inhibits the reaction [the compound results in increased expression of TNFSF11 protein] (PMID 29649498)

Effects on cell and tissue processes:
- Alendronate inhibits the reaction [the compound results in increased bone remodeling], in Femur, Cancellous Bone (PMID 29649498)
- Alendronate inhibits the reaction [the compound results in increased bone remodeling], in Tibia, Cancellous Bone (PMID 29649498)
- the compound results in increased bone remodeling, in Femur, Cancellous Bone (PMID 29649498)
- the compound results in increased bone remodeling, in Femur, Cortical Bone (PMID 29649498)
- the compound results in increased bone remodeling, in Tibia, Cancellous Bone (PMID 29649498)
- the compound results in increased bone remodeling, in Tibia, Cortical Bone (PMID 29649498)
- N-(4-cyanophenyl)-2-(4-(2,3,6,7-tetrahydro-2,6-dioxo-1,3-dipropyl-1H-purin-8-yl)-phenoxy)acetamide inhibits the reaction [the compound results in increased cAMP biosynthetic process], in Osteoblasts, Cells, Cultured (PMID 29649498)
- ZM 241385 inhibits the reaction [the compound results in increased cAMP biosynthetic process], in Osteoblasts, Cells, Cultured (PMID 29649498)
- [the compound results in increased positive regulation of protein processing] which results in increased collagen biosynthetic process, in Serum (PMID 29649498)
- the compound results in increased positive regulation of adenosine receptor signaling pathway, in Osteoblasts, Cells, Cultured (PMID 29649498)
- the compound results in increased positive regulation of alkaline phosphatase activity, in Osteoblasts, Cells, Cultured (PMID 29649498)
- N-(4-cyanophenyl)-2-(4-(2,3,6,7-tetrahydro-2,6-dioxo-1,3-dipropyl-1H-purin-8-yl)-phenoxy)acetamide inhibits the reaction [the compound results in increased positive regulation of alkaline phosphatase activity], in Osteoblasts, Cells, Cultured (PMID 29649498)
- ZM 241385 inhibits the reaction [the compound results in increased positive regulation of alkaline phosphatase activity], in Osteoblasts, Cells, Cultured (PMID 29649498)
- Alendronate inhibits the reaction [the compound results in increased positive regulation of collagen catabolic process], in Serum (PMID 29649498)
- Alendronate inhibits the reaction [[the compound results in increased positive regulation of collagen catabolic process] which results in increased abundance of collagen type I trimeric cross-linked peptide], in Serum (PMID 29649498)
- the compound results in increased positive regulation of collagen catabolic process, in Serum (PMID 29649498)
- [the compound results in increased positive regulation of collagen catabolic process] which results in increased abundance of collagen type I trimeric cross-linked peptide, in Serum (PMID 29649498)
- the compound results in increased positive regulation of osteoblast differentiation, in Osteoblasts, Cells, Cultured (PMID 29649498)
- the compound results in increased positive regulation of osteoclast differentiation, in Serum (PMID 29649498)
- the compound results in increased positive regulation of protein processing, in Serum (PMID 29649498)

Compound: Modafinil (MeSH D000077408)
